Inpp5a (MGI:MGI:2686961)
GO-CAM causal activity model. Organism: Mus musculus.

Annotated activities:
- Inpp5a has inositol-polyphosphate 5-phosphatase activity [sequence orthology: GO_REF:0000008]
Other statements:
- Inpp5a (located in membrane) [sequence orthology: GO_REF:0000008]